# cyclic di-GMP phosphodiesterase (PA4781)

Organism: Pseudomonas aeruginosa PAO1
Location: Cytoplasmic
General function: positive regulation of cell motility, regulation of single-species biofilm formation on inanimate substrate, phosphorelay signal transduction system
Specific function: cyclic-guanylate-specific phosphodiesterase activity

## Gene Ontology
Function: cyclic-guanylate-specific phosphodiesterase activity
Process: positive regulation of cell motility; regulation of single-species biofilm formation on inanimate substrate; phosphorelay signal transduction system